# RNA-binding protein PNO1
KEGG ortholog K11884
Symbol: PNO1, DIM2

Functional classification
* KEGG Orthology (KO) > Brite Hierarchies > Protein families: genetic information processing > Ribosome biogenesis
* KEGG Orthology (KO) > Brite Hierarchies > Protein families: genetic information processing > Proteasome
* Ribosome biogenesis > Eukaryotic type > Pre-40S particles > Export and cytoplasmic maturation factors
* Proteasome > Eukaryotic proteasome > Assembling factors > Other assembling factors

Genes in model organisms
* Homo sapiens (human): PNO1
* Mus musculus (house mouse): Pno1
* Drosophila melanogaster (fruit fly): l(1)G0004
* Caenorhabditis elegans (nematode): pno-1
* Saccharomyces cerevisiae (budding yeast): PNO1
* Arabidopsis thaliana (thale cress): AT3G13230
* Rattus norvegicus (rat): Pno1
* Danio rerio (zebrafish): pno1
* Schizosaccharomyces pombe (fission yeast): pno1
* Oryza sativa japonica (Japanese rice): 107276702, 4331393

Cross-references
* COG: COG1094

References
* Senapin S et al. RRP20, a component of the 90S preribosome, is required for pre-18S rRNA processing in Saccharomyces cerevisiae. Nucleic Acids Res 31:2524-33 (2003) doi:10.1093/nar/gkg366
* Tone Y and Toh-E A. Nob1p is required for biogenesis of the 26S proteasome and degraded upon its maturation in Saccharomyces cerevisiae. Genes Dev 16:3142-57 (2002) doi:10.1101/gad.1025602
